enabled by IKI1 Scer
Organism: Saccharomyces cerevisiae S288C
Type: Gene Ontology causal activity model
Gene products: IKI1

Other statements:
- IKI1 (located in peroxisome) [direct assay: PMID 36164978]